Curated model of A. baumannii ATCC 19606 (BioModels MODEL2406250008): Caprolactam degradation; rn01100 Metabolic pathways; rn01120 Microbial metabolism in diverse environments
Organism: Acinetobacter baumannii ATCC 19606 = CIP 70.34 = JCM 6841
1 reaction and 2 genes.

1. Adipyl-CoA + FAD REVERSIBLE_RXN_SIGN 5-Carboxy-2-pentenoyl-CoA + FADH2 Adipyl-CoA + FAD (R06943), EC 1.3.99.-
   FAD + Adipyl-CoA ⇌ FADH2 + 5-Carboxy-2-pentenoyl-CoA  (cytoplasm)
   Genes: PROKKA_03718 and PROKKA_03729